Pathway figure: Two degradation pathways of GSH
Paper: Unraveling the Potential Role of Glutathione in Multiple Forms of Cell Death in Cancer Therapy. Huanhuan Lv, et al. Oxid Med Cell Longev. 2019;2019:3150145. PMC6590529, F4
Automatic matches of the figure's words to Homo sapiens gene names (unchecked): VPS13A, CD9, GGT1

Caption: Two degradation pathways of GSH. One way occurs outside the cell where GSH is degraded by γ-glutamyltransferase (GGT) which is expressed only on the outer surface of particular cell; the other newly discovered pathway occurs in the cytoplasm where GSH is degraded through ChaC1 and ChaC2.
